MNXR149940: Delta(7)-sterol 5(6)-desaturase

Reaction: 5-dehydroavenasterol (MNXM1371933) + 2 an oxidized b-type cytochrome (MNXM726594) + 2 H2O (WATER) = 2 a reduced b-type cytochrome (MNXM726611) + O2 (MNXM735438) + avenasterol (MNXM737159)
Not balanced or not checked.
Compounds:
- 5-dehydroavenasterol (MNXM1371933; metacycM:CPD-4126), C29H46O, charge 0, SMILES C/C=C(/CC[C@@H](C)[C@H]1CC[C@H]2C3=CC=C4C[C@@H](O)CC[C@]4(C)[C@H]3CC[C@]12C)C(C)C
- an oxidized b-type cytochrome (MNXM726594; metacycM:Cytochromes-B-Oxidized), C34H30FeN4O4*, charge -1, SMILES [*][Fe-]123N4C5=CC6=[N+]1C(=CC1=C(C=C)C(C)=C(C=C7C(C)=C(CCC(=O)[O-])C(=[N+]72)C=C4C(CCC(=O)[O-])=C5C)N13)C(C)=C6C=C
- H2O (WATER; mnx:WATER), H2O, charge 0, SMILES [H]O[H]
- a reduced b-type cytochrome (MNXM726611; metacycM:Cytochromes-B-Reduced), C34H30FeN4O4*, charge -2, SMILES [*][Fe-2]123N4C5=CC6=[N+]1C(=CC1=C(C=C)C(C)=C(C=C7C(C)=C(CCC(=O)[O-])C(=[N+]72)C=C4C(CCC(=O)[O-])=C5C)N13)C(C)=C6C=C
- O2 (MNXM735438; chebi:15379), O2, charge 0, SMILES O=O
- avenasterol (MNXM737159; chebi:166888), C29H48O, charge 0, SMILES C/C=C(/CC[C@@H](C)[C@H]1CC[C@H]2C3=CC[C@H]4C[C@@H](O)CC[C@]4(C)[C@H]3CC[C@]12C)C(C)C
EC numbers: 1.14.19.20 (Delta(7)-sterol 5(6)-desaturase)

The same reaction in each source database:
- MetaCyc RXN-4209: avenasterol + 2 a ferrocytochrome b5 + dioxygen + 2 H+ => 5-dehydroavenasterol + 2 a ferricytochrome b5 + 2 H2O
